Receptor: TJP1
Organism: Homo sapiens
Protein name: Tight junction protein 1

Ligands in cell-cell communication lists:
1. OCLN (Occludin): listed by Cellinker (via LIANA)